Relations of Homo sapiens Cysteinyldopa in HumanCyc, through Pathway Commons
Pathway Commons derived these pairs by rule from the database's reactions. Any PMIDs belong to those reactions, and may not test the pair.

Cysteinyldopa is produced from L-cysteine zwitterion [PMID 408183, 3933569]; L-dopaquinone zwitterion.
Cysteinyldopa is used to produce 5-S-cysteinyldopaquinone zwitterion; L-dopa zwitterion [PMID 10490271, 10806337, 10952395, 12049796, 12950733, 18435615 and 1 more].
Cysteinyldopa reacts with L-dopaquinone zwitterion.